# ENAH
Type: protein
Organism: Homo sapiens
Identifier: Q8N8S7
Protein name: Protein enabled homolog

Curated causal relations that act on it:
BAIAP2 (BAR/IMD domain-containing adapter protein 2) up-regulates the activity of ENAH by binding.
  Evidence (PMID 11696321; Homo sapiens, fibroblast): We conclude that the interaction of Cdc42 with the partial CRIB motif of IRSp53 relieves an intramolecular, autoinhibitory interaction with the N terminus, allowing the recruitment of Mena to the IRSp53 SH3 domain. This IRSp53:Mena complex initiates actin filament assembly into filopodia.

RAPH1 (Ras-associated and pleckstrin homology domains-containing protein 1) up-regulates the activity of ENAH by binding.
  Evidence (PMID 20417104; Homo sapiens): Here we show that Lpd is a substrate of Abl kinases and binds to the Abl SH2 domain. Phosphorylation of Lpd positively regulates the interaction between Lpd and Ena/VASP proteins.

PKA (protein family: PRKACA, PRKACG, PRKACB) up-regulates the activity of ENAH by phosphorylation.
  Evidence (PMID 15066263; Homo sapiens): Vertebrate Ena/VASP proteins are phosphorylated by PKA, as well as PKG, and the phosphorylation is required for full function in a number of cellular contexts

PRKG1 (cGMP-dependent protein kinase 1) down-regulates the activity of ENAH by phosphorylation.
  Evidence (PMID 15066263; Homo sapiens): Vertebrate Ena/VASP proteins are phosphorylated by PKA, as well as PKG, and the phosphorylation is required for full function in a number of cellular contexts. PKG may preferentially phosphorylate sites of Ena/VASP proteins that reduce or inactivate these proteins. Inactivated Ena/VASP proteins dissociate from actin filaments, allowing capping proteins to bind and block monomer addition to plus ends, resulting in filament retraction.